Lipid metabolism in Ornithobacterium rhinotracheale

Class: Lipid metabolism

Member: NADPH-dependent 3-dehydrocapnine reductase, gene capC, UniProt A0A3R5XUE6, EC 1.1.1.-
  3-oxocapnine + NADPH + H(+) => capnine + NADP(+) [RHEA:81575] PMID:35414181
  Function: Reductase involved in the biosynthesis of capnine, a sulfonolipid present in the outer membrane of gliding Bacteroidetes and essential for gliding motility (PubMed:35414181). Catalyzes the reduction of 3-dehydrocapnine to capnine (PubMed:35414181).
  Evidence for the pathway: curator inference (PMID:35414181)
